Caption: The underlying mechanism of the anti-inflammatory effect of melatonin in Parkinson’s disease. The NLRP3 inflammasome is assembled and activated in microglia when MPTP acts as the priming signal (signal 1), and ATP or nigericin acts as the activation signal (signal 2). Once the NLRP3 inflammasome is activated, it cleaves pro-IL-1β into mature IL-1β and promotes the release of ASC specks. However, melatonin can negatively regulate NLRP3 inflammasome activation via the SIRT1-dependent pathway and protect dopaminergic neurons in Parkinson’s disease.
Paper: Melatonin Attenuates Neuroinflammation by Down-Regulating NLRP3 Inflammasome via a SIRT1-Dependent Pathway in MPTP-Induced Models of Parkinson’s Disease. Ran Zheng, et al. J Inflamm Res. 2021;14:3063-3075. PMC8275196, F6
Pathway figure: Melatonin Attenuates Neuroinflammation by Down-Regulating NLRP3 Inflammasome via a SIRT1-Dependent Pathway in MPTP-Induced Models of Parkinson’s Disease
